Neomycin
Rattus norvegicus, Comparative Toxicogenomics Database, MeSH D009355

Neomycin results in increased expression of protein modified form:
- Jun (PMID 10627579)

Interactions in context:
- [Ampicillin co-treated with Neomycin co-treated with Gentamicins co-treated with Metronidazole co-treated with Vancomycin] results in increased expression of ACAT2 protein (PMID 30545405)
- [Ampicillin co-treated with Neomycin co-treated with Gentamicins co-treated with Metronidazole co-treated with Vancomycin] results in increased expression of ACAT2L1 protein (PMID 30545405)
- [Ampicillin co-treated with Neomycin co-treated with Gentamicins co-treated with Metronidazole co-treated with Vancomycin] results in increased expression of ACE2 protein (PMID 30545405)
- [Ampicillin co-treated with Neomycin co-treated with Gentamicins co-treated with Metronidazole co-treated with Vancomycin] results in increased expression of AHSG protein (PMID 30545405)
- [Ampicillin co-treated with Neomycin co-treated with Gentamicins co-treated with Metronidazole co-treated with Vancomycin] results in increased expression of ALDOA protein (PMID 30545405)
- [Ampicillin co-treated with Neomycin co-treated with Gentamicins co-treated with Metronidazole co-treated with Vancomycin] results in increased expression of ALDOB protein (PMID 30545405)
- [Ampicillin co-treated with Neomycin co-treated with Gentamicins co-treated with Metronidazole co-treated with Vancomycin] results in decreased expression of AMY2A3 protein (PMID 30545405)
- [Ampicillin co-treated with Neomycin co-treated with Gentamicins co-treated with Metronidazole co-treated with Vancomycin] results in decreased expression of ARG2 protein (PMID 30545405)
- [Ampicillin co-treated with Neomycin co-treated with Gentamicins co-treated with Metronidazole co-treated with Vancomycin] results in increased expression of ARPC3 protein (PMID 30545405)
- [Ampicillin co-treated with Neomycin co-treated with Gentamicins co-treated with Metronidazole co-treated with Vancomycin] results in decreased expression of ASAH1 protein (PMID 30545405)
- [Ampicillin co-treated with Neomycin co-treated with Gentamicins co-treated with Metronidazole co-treated with Vancomycin] results in increased expression of ATP1A1 protein (PMID 30545405)
- [Ampicillin co-treated with Neomycin co-treated with Gentamicins co-treated with Metronidazole co-treated with Vancomycin] results in increased expression of ATP2A3 protein (PMID 30545405)
- [Ampicillin co-treated with Neomycin co-treated with Gentamicins co-treated with Metronidazole co-treated with Vancomycin] results in increased expression of ATP5MF protein (PMID 30545405)
- [Ampicillin co-treated with Neomycin co-treated with Gentamicins co-treated with Metronidazole co-treated with Vancomycin] results in increased expression of ATP5PD protein (PMID 30545405)
- [Ampicillin co-treated with Neomycin co-treated with Gentamicins co-treated with Metronidazole co-treated with Vancomycin] results in increased expression of ATP5PF protein (PMID 30545405)
- [Ampicillin co-treated with Neomycin co-treated with Gentamicins co-treated with Metronidazole co-treated with Vancomycin] results in increased expression of B3GALT5 protein (PMID 30545405)
- Neomycin binds to and results in increased activity of CASR protein (PMID 10231437)
- [Neomycin binds to and results in increased activity of CASR protein] which results in increased abundance of Calcium (PMID 10231437)
- [Neomycin binds to and results in increased activity of CASR protein] which results in increased abundance of Inositol Phosphates (PMID 10231437)
- [Ampicillin co-treated with Neomycin co-treated with Gentamicins co-treated with Metronidazole co-treated with Vancomycin] results in increased expression of CLCA4 protein (PMID 30545405)
- [Ampicillin co-treated with Neomycin co-treated with Gentamicins co-treated with Metronidazole co-treated with Vancomycin] results in increased expression of CLDN7 protein (PMID 30545405)
- [Ampicillin co-treated with Neomycin co-treated with Gentamicins co-treated with Metronidazole co-treated with Vancomycin] results in decreased expression of CMBL protein (PMID 30545405)
- [Ampicillin co-treated with Neomycin co-treated with Gentamicins co-treated with Metronidazole co-treated with Vancomycin] results in increased expression of CNDP2 protein (PMID 30545405)
- [Ampicillin co-treated with Neomycin co-treated with Gentamicins co-treated with Metronidazole co-treated with Vancomycin] results in increased expression of COX5A protein (PMID 30545405)
- [Ampicillin co-treated with Neomycin co-treated with Gentamicins co-treated with Metronidazole co-treated with Vancomycin] results in increased expression of COX6B1 protein (PMID 30545405)
- [Ampicillin co-treated with Neomycin co-treated with Gentamicins co-treated with Metronidazole co-treated with Vancomycin] results in increased expression of COX6C2 protein (PMID 30545405)
- [Ampicillin co-treated with Neomycin co-treated with Gentamicins co-treated with Metronidazole co-treated with Vancomycin] results in increased expression of COX7A2 protein (PMID 30545405)
- [Ampicillin co-treated with Neomycin co-treated with Gentamicins co-treated with Metronidazole co-treated with Vancomycin] results in decreased expression of CTSA protein (PMID 30545405)
- [Ampicillin co-treated with Neomycin co-treated with Gentamicins co-treated with Metronidazole co-treated with Vancomycin] results in decreased expression of CYP1A2 mRNA (PMID 30545405)
- [Ampicillin co-treated with Neomycin co-treated with Gentamicins co-treated with Metronidazole co-treated with Vancomycin] results in decreased expression of CYP2C11 mRNA (PMID 30545405)
- [Ampicillin co-treated with Neomycin co-treated with Gentamicins co-treated with Metronidazole co-treated with Vancomycin] results in decreased expression of CYP2D2 mRNA (PMID 30545405)
- [Ampicillin co-treated with Neomycin co-treated with Gentamicins co-treated with Metronidazole co-treated with Vancomycin] results in decreased expression of CYP2E1 mRNA (PMID 30545405)
- [Ampicillin co-treated with Neomycin co-treated with Gentamicins co-treated with Metronidazole co-treated with Vancomycin] results in decreased expression of CYP3A2 mRNA (PMID 30545405)
- [Ampicillin co-treated with Neomycin co-treated with Gentamicins co-treated with Metronidazole co-treated with Vancomycin] results in increased expression of EPCAM protein (PMID 30545405)
- [Ampicillin co-treated with Neomycin co-treated with Gentamicins co-treated with Metronidazole co-treated with Vancomycin] results in increased expression of ETFA protein (PMID 30545405)
- [Ampicillin co-treated with Neomycin co-treated with Gentamicins co-treated with Metronidazole co-treated with Vancomycin] results in increased expression of EZR protein (PMID 30545405)
- [Ampicillin co-treated with Neomycin co-treated with Gentamicins co-treated with Metronidazole co-treated with Vancomycin] results in increased expression of GFPT2 protein (PMID 30545405)
- [Ampicillin co-treated with Neomycin co-treated with Gentamicins co-treated with Metronidazole co-treated with Vancomycin] results in increased expression of GIPC2 protein (PMID 30545405)
- [Ampicillin co-treated with Neomycin co-treated with Gentamicins co-treated with Metronidazole co-treated with Vancomycin] results in increased expression of GNG12 protein (PMID 30545405)
- [Ampicillin co-treated with Neomycin co-treated with Gentamicins co-treated with Metronidazole co-treated with Vancomycin] results in decreased expression of GPX1 protein (PMID 30545405)
- [Ampicillin co-treated with Neomycin co-treated with Gentamicins co-treated with Metronidazole co-treated with Vancomycin] results in decreased expression of GSTA3 mRNA (PMID 30545405)
- [Ampicillin co-treated with Neomycin co-treated with Gentamicins co-treated with Metronidazole co-treated with Vancomycin] results in decreased expression of GSTM2 mRNA (PMID 30545405)
- [Ampicillin co-treated with Neomycin co-treated with Gentamicins co-treated with Metronidazole co-treated with Vancomycin] results in decreased expression of HEXB protein (PMID 30545405)
- [Ampicillin co-treated with Neomycin co-treated with Gentamicins co-treated with Metronidazole co-treated with Vancomycin] results in increased expression of HNRNPH2 protein (PMID 30545405)
- [Ampicillin co-treated with Neomycin co-treated with Gentamicins co-treated with Metronidazole co-treated with Vancomycin] results in increased expression of HP protein (PMID 30545405)
- Neomycin inhibits the reaction [Adenosine Triphosphate results in increased expression of HSPD1 protein] (PMID 16178011)
- [Ampicillin co-treated with Neomycin co-treated with Gentamicins co-treated with Metronidazole co-treated with Vancomycin] results in increased expression of IGHM protein (PMID 30545405)
- Neomycin inhibits the reaction [INS protein results in increased uptake of cobaltous chloride] (PMID 14622148)
- 3,9-bis((ethylthio)methyl)-K-252a inhibits the reaction [Neomycin results in increased expression of JUN protein modified form] (PMID 10627579)
- [Ampicillin co-treated with Neomycin co-treated with Gentamicins co-treated with Metronidazole co-treated with Vancomycin] results in increased expression of KRT16 protein (PMID 30545405)
- [Ampicillin co-treated with Neomycin co-treated with Gentamicins co-treated with Metronidazole co-treated with Vancomycin] results in increased expression of LYZ2 protein (PMID 30545405)
- [Ampicillin co-treated with Neomycin co-treated with Gentamicins co-treated with Metronidazole co-treated with Vancomycin] results in increased expression of MAP1 protein (PMID 30545405)
- [Ampicillin co-treated with Neomycin co-treated with Gentamicins co-treated with Metronidazole co-treated with Vancomycin] results in increased expression of MAPK3 protein (PMID 30545405)
- [Ampicillin co-treated with Neomycin co-treated with Gentamicins co-treated with Metronidazole co-treated with Vancomycin] results in increased expression of MYH14 protein (PMID 30545405)
- [Ampicillin co-treated with Neomycin co-treated with Gentamicins co-treated with Metronidazole co-treated with Vancomycin] results in increased expression of NDUFA13 protein (PMID 30545405)
- [Ampicillin co-treated with Neomycin co-treated with Gentamicins co-treated with Metronidazole co-treated with Vancomycin] results in increased expression of NDUFAB1 protein (PMID 30545405)
- [Ampicillin co-treated with Neomycin co-treated with Gentamicins co-treated with Metronidazole co-treated with Vancomycin] results in decreased expression of NPC2 protein (PMID 30545405)
- [Ampicillin co-treated with Neomycin co-treated with Gentamicins co-treated with Metronidazole co-treated with Vancomycin] results in decreased expression of PDXK protein (PMID 30545405)
- [Ampicillin co-treated with Neomycin co-treated with Gentamicins co-treated with Metronidazole co-treated with Vancomycin] results in increased expression of PFN1 protein (PMID 30545405)
- [Ampicillin co-treated with Neomycin co-treated with Gentamicins co-treated with Metronidazole co-treated with Vancomycin] results in increased expression of PGAM1 protein (PMID 30545405)
- [Ampicillin co-treated with Neomycin co-treated with Gentamicins co-treated with Metronidazole co-treated with Vancomycin] results in increased expression of PMM2 protein (PMID 30545405)
- [Ampicillin co-treated with Neomycin co-treated with Gentamicins co-treated with Metronidazole co-treated with Vancomycin] results in increased expression of PPP1CA protein (PMID 30545405)
- [Ampicillin co-treated with Neomycin co-treated with Gentamicins co-treated with Metronidazole co-treated with Vancomycin] results in increased expression of PPP1CB protein (PMID 30545405)
- [Ampicillin co-treated with Neomycin co-treated with Gentamicins co-treated with Metronidazole co-treated with Vancomycin] results in increased expression of PPP1CC protein (PMID 30545405)
- [Ampicillin co-treated with Neomycin co-treated with Gentamicins co-treated with Metronidazole co-treated with Vancomycin] results in decreased expression of PSMA3 protein (PMID 30545405)
- [Ampicillin co-treated with Neomycin co-treated with Gentamicins co-treated with Metronidazole co-treated with Vancomycin] results in decreased expression of RALB protein (PMID 30545405)
- [Ampicillin co-treated with Neomycin co-treated with Gentamicins co-treated with Metronidazole co-treated with Vancomycin] results in increased expression of RAN protein (PMID 30545405)
- [Ampicillin co-treated with Neomycin co-treated with Gentamicins co-treated with Metronidazole co-treated with Vancomycin] results in decreased expression of RIDA protein (PMID 30545405)
- [Ampicillin co-treated with Neomycin co-treated with Gentamicins co-treated with Metronidazole co-treated with Vancomycin] results in increased expression of RPL30 protein (PMID 30545405)
- [Ampicillin co-treated with Neomycin co-treated with Gentamicins co-treated with Metronidazole co-treated with Vancomycin] results in increased expression of RPN2 protein (PMID 30545405)
- [Ampicillin co-treated with Neomycin co-treated with Gentamicins co-treated with Metronidazole co-treated with Vancomycin] results in increased expression of RPS23 protein (PMID 30545405)
- [Ampicillin co-treated with Neomycin co-treated with Gentamicins co-treated with Metronidazole co-treated with Vancomycin] results in increased expression of RPS27L protein (PMID 30545405)
- [Ampicillin co-treated with Neomycin co-treated with Gentamicins co-treated with Metronidazole co-treated with Vancomycin] results in decreased expression of RT1-DMB protein (PMID 30545405)
- [Ampicillin co-treated with Neomycin co-treated with Gentamicins co-treated with Metronidazole co-treated with Vancomycin] results in increased expression of S100A10 protein (PMID 30545405)
- [Ampicillin co-treated with Neomycin co-treated with Gentamicins co-treated with Metronidazole co-treated with Vancomycin] results in increased expression of S100A11 protein (PMID 30545405)
- [Ampicillin co-treated with Neomycin co-treated with Gentamicins co-treated with Metronidazole co-treated with Vancomycin] results in decreased expression of SCARB2 protein (PMID 30545405)
- [Ampicillin co-treated with Neomycin co-treated with Gentamicins co-treated with Metronidazole co-treated with Vancomycin] results in increased expression of SERPINB6 protein (PMID 30545405)
- [Ampicillin co-treated with Neomycin co-treated with Gentamicins co-treated with Metronidazole co-treated with Vancomycin] results in increased expression of SHMT2 protein (PMID 30545405)
- [Ampicillin co-treated with Neomycin co-treated with Gentamicins co-treated with Metronidazole co-treated with Vancomycin] results in increased expression of SLC3A1 protein (PMID 30545405)
- [Ampicillin co-treated with Neomycin co-treated with Gentamicins co-treated with Metronidazole co-treated with Vancomycin] results in increased expression of SMPD2 protein (PMID 30545405)
- [Ampicillin co-treated with Neomycin co-treated with Gentamicins co-treated with Metronidazole co-treated with Vancomycin] results in increased expression of TARS1 protein (PMID 30545405)
- [Ampicillin co-treated with Neomycin co-treated with Gentamicins co-treated with Metronidazole co-treated with Vancomycin] results in increased expression of TM9SF2 protein (PMID 30545405)
- [Ampicillin co-treated with Neomycin co-treated with Gentamicins co-treated with Metronidazole co-treated with Vancomycin] results in increased expression of TMED10 protein (PMID 30545405)
- [Ampicillin co-treated with Neomycin co-treated with Gentamicins co-treated with Metronidazole co-treated with Vancomycin] results in increased expression of TUBAL3 protein (PMID 30545405)
- [Ampicillin co-treated with Neomycin co-treated with Gentamicins co-treated with Metronidazole co-treated with Vancomycin] results in increased expression of TWF1 protein (PMID 30545405)
- [Ampicillin co-treated with Neomycin co-treated with Gentamicins co-treated with Metronidazole co-treated with Vancomycin] results in increased expression of TXNDC5 protein (PMID 30545405)
- [Ampicillin co-treated with Neomycin co-treated with Gentamicins co-treated with Metronidazole co-treated with Vancomycin] results in increased expression of UQCRC1 protein (PMID 30545405)
- [Ampicillin co-treated with Neomycin co-treated with Gentamicins co-treated with Metronidazole co-treated with Vancomycin] results in increased expression of UQCRFS1 protein (PMID 30545405)
- [Ampicillin co-treated with Neomycin co-treated with Gentamicins co-treated with Metronidazole co-treated with Vancomycin] results in increased expression of UQCRH protein (PMID 30545405)

Effects on cell and tissue processes:
- [Ampicillin co-treated with Neomycin co-treated with Gentamicins co-treated with Metronidazole co-treated with Vancomycin] affects host-mediated regulation of intestinal microbiota composition, in Intestines (PMID 30545405)
- [[Ampicillin co-treated with Neomycin co-treated with Gentamicins co-treated with Metronidazole co-treated with Vancomycin] affects host-mediated regulation of intestinal microbiota composition] which results in increased positive regulation of intestinal absorption, in Intestines (PMID 30545405)
- [Ampicillin co-treated with Neomycin co-treated with Gentamicins co-treated with Metronidazole co-treated with Vancomycin] results in increased positive regulation of intestinal absorption, in Intestines (PMID 30545405)
- [[Ampicillin co-treated with Neomycin co-treated with Gentamicins co-treated with Metronidazole co-treated with Vancomycin] results in increased positive regulation of intestinal absorption] which results in increased uptake of ametryne, in Intestines (PMID 30545405)
- [[Ampicillin co-treated with Neomycin co-treated with Gentamicins co-treated with Metronidazole co-treated with Vancomycin] results in increased positive regulation of intestinal absorption] which results in increased uptake of Atrazine, in Intestines (PMID 30545405)
- [[Ampicillin co-treated with Neomycin co-treated with Gentamicins co-treated with Metronidazole co-treated with Vancomycin] results in increased positive regulation of intestinal absorption] which results in increased uptake of metribuzin, in Intestines (PMID 30545405)
- [[Ampicillin co-treated with Neomycin co-treated with Gentamicins co-treated with Metronidazole co-treated with Vancomycin] results in increased positive regulation of intestinal absorption] which results in increased uptake of Simazine, in Intestines (PMID 30545405)
- [[Ampicillin co-treated with Neomycin co-treated with Gentamicins co-treated with Metronidazole co-treated with Vancomycin] results in increased positive regulation of intestinal absorption] which results in increased uptake of terbutylazine, in Intestines (PMID 30545405)
